Organism: Rattus norvegicus

Receptors in cell-cell communication lists:
- Sctr (Secretin receptor): listed by ConnectomeDB2025; PMID 7612008, 7782300, 8579602, 9437714, 9440501
- Vipr1 (Vasoactive intestinal polypeptide receptor 1): listed by ConnectomeDB2025; inferred from the human pair; PMID 12133828, 9437714

Ligand: Sct
Protein name: Secretin